Transcriptome analysis of the eggs of the silkworm pale red egg (rep-1) mutant at 36 hours after oviposition
Transcriptome analysis of the eggs of the silkworm pale red egg (rep-1) mutant at 36 hours after oviposition. Meina Wu, et al. PLoS One. 2020;15(8):e0237242. PMC7413551, F5

Ommochrome is synthesized through a series of enzymatic reactions employing tryptophan as the substrate. Most genes encoding these enzymes were up-regulated in the rep-1 mutant especially at 24h after oviposition. The vertical axis is defined as the ratio of expression of rep-1 mutant / expression of wildtype. If the ratio> 2 or <0.5, it indicates that there are differences in expression quantity.
